Organism: Homo sapiens
Source: HGNC, mainclass

Members (28):
- OR8A1, OR8B12, OR8B2, OR8B3, OR8B4, OR8B8, OR8D1, OR8D2, OR8D4, OR8G1, OR8G2P, OR8G3, OR8G5, OR8H1, OR8H2, OR8H3, OR8I2, OR8J1, OR8J2, OR8J3, OR8K1, OR8K3, OR8K5, OR8S1, OR8U1, OR8U3, OR8U8, OR8U9

Category: Olfactory receptors, family 8